Organism: Homo sapiens
Source: CollecTRI2
Regulator class: candidate transcription cofactor
Content: signed links from curated resources and from text mining of abstracts (ExTRI2); counts in brackets are statements of an increase or a decrease

Activated targets (1):
- SUN1 (Sad1 and UNC84 domain containing 1): ExTRI2; PMID 35989335

Repressed targets (2):
- CARM1 (coactivator associated arginine methyltransferase 1): ExTRI2; PMID 35593475
- MDM2 (MDM2 proto-oncogene): SIGNOR (0 up, 3 down); PMID 18292944

Targets with no sign in the literature, given a positive sign by the database's default rules (1):
- TP53 (tumor protein p53): ExTRI2; PMID 24825908

Regulator: CDKN2AIP (CDKN2A interacting protein)
